Enzyme class EC 3.2.1.-: Hydrolases > Glycosylases > Glycosidases, i.e. enzymes hydrolyzing O- and S-glycosyl compounds (part 2 of 2)

Members:

- EC 3.2.1.131: xylan alpha-1,2-glucuronosidase. Hydrolysis of (1->2)-alpha-D-(4-O-methyl)glucuronosyl links in the main chain of hardwood xylans
- EC 3.2.1.132: chitosanase. Endohydrolysis of beta-(1->4)-linkages between D-glucosamine residues in a partly acetylated chitosan
- EC 3.2.1.133: glucan 1,4-alpha-maltohydrolase. hydrolysis of (1->4)-alpha-D-glucosidic linkages in polysaccharides so as to remove successive alpha-maltose residues from the non-reducing ends of the chains
- EC 3.2.1.134: Transferred entry: 4.2.1.179 (difructose-anhydride-I synthase)
- EC 3.2.1.135: neopullulanase. Hydrolysis of pullulan to panose (6-alpha-D-glucosylmaltose)
- EC 3.2.1.136: glucuronoarabinoxylan endo-1,4-beta-xylanase. Endohydrolysis of (1->4)-beta-D-xylosyl links in some glucuronoarabinoxylans
- EC 3.2.1.137: mannan exo-1,2-1,6-alpha-mannosidase. Hydrolysis of (1->2)-alpha-D- and (1->6)-alpha-D- linkages in yeast mannan, releasing D-mannose
- EC 3.2.1.138: Transferred entry: 4.2.2.15 (anhydrosialidase)
- EC 3.2.1.139: alpha-glucuronidase. an alpha-D-glucuronoside + H2O = D-glucuronate + an alcohol
- EC 3.2.1.140: lacto-N-biosidase. beta-D-Gal-(1->3)-beta-D-GlcNAc-(1->3)-beta-D-Gal-(1->4)-D-Glc + H2O = beta-D-galactosyl-(1->3)-N-acetyl-D-glucosamine + lactose
- EC 3.2.1.141: 4-alpha-D-{(1->4)-alpha-D-glucano}trehalose trehalohydrolase. hydrolysis of (1->4)-alpha-D-glucosidic linkage in 4-alpha-D-[(1->4)-alpha-D-glucanosyl]n trehalose to yield trehalose and (1->4)-alpha-D-glucan
- EC 3.2.1.142: limit dextrinase. Hydrolysis of (1->6)-alpha-D-glucosidic linkages in alpha- and beta-limit dextrins of amylopectin and glycogen, and in amylopectin and pullulan
- EC 3.2.1.143: poly(ADP-ribose) glycohydrolase. [(1''->2')-ADP-alpha-D-ribose](n) + H2O = [(1''->2')-ADP-alpha-D-ribose](n-1) + ADP-D-ribose
- EC 3.2.1.144: 3-deoxyoctulosonase. 3-deoxyoctulosonyl-[lipopolysaccharide] + H2O = 3-deoxyoctulosonate + [lipopolysaccharide]
- EC 3.2.1.145: galactan 1,3-beta-galactosidase. Hydrolysis of terminal, non-reducing beta-D-galactose residues in (1->3)-beta-D-galactopyranans
- EC 3.2.1.146: beta-galactofuranosidase. Hydrolysis of terminal non-reducing beta-D-galactofuranosides, releasing galactose
- EC 3.2.1.147: thioglucosidase. a thioglucoside + H2O = a sugar + a thiol
- EC 3.2.1.148: Transferred entry: 4.4.1.21 (S-ribosylhomocysteine lyase)
- EC 3.2.1.149: beta-primeverosidase. a 6-O-(beta-D-xylopyranosyl)-beta-D-glucopyranoside + H2O = a 6-O-(beta-D-xylopyranosyl)-beta-D-glucopyranose + an alcohol
- EC 3.2.1.150: oligoxyloglucan reducing-end-specific cellobiohydrolase. Hydrolysis of cellobiose from the reducing end of xyloglucans consisting of a beta-(1->4)-linked glucan carrying alpha-D-xylosyl groups on O-6 of the glucose residues. To be a substrate, the first residue must be unsubstituted, the second residue may bear a xylosyl group, whether further glycosylated or not, and the third residue, which becomes the new terminus by the action of the enzyme, is preferably xylosylated, but this xylose residue must not be further substituted
- EC 3.2.1.151: xyloglucan-specific endo-beta-1,4-glucanase. xyloglucan + H2O = xyloglucan oligosaccharides
- EC 3.2.1.152: mannosylglycoprotein endo-beta-mannosidase. Hydrolysis of the alpha-D-mannosyl-(1->6)-beta-D-mannosyl-(1->4)-N-acetyl-beta-D-glucosaminyl-(1->4)-N-acetyl-beta-D-glucosaminyl sequence of glycoprotein to alpha-D-mannosyl-(1->6)-D-mannose and N-acetyl-beta-D-glucosaminyl-(1->4)-N-acetyl-beta-D-glucosaminyl sequences
- EC 3.2.1.153: fructan beta-(2,1)-fructosidase. Hydrolysis of terminal, non-reducing (2->1)-linked beta-D-fructofuranose residues in fructans
- EC 3.2.1.154: fructan beta-(2,6)-fructosidase. Hydrolysis of terminal, non-reducing (2->6)-linked beta-D-fructofuranose residues in fructans
- EC 3.2.1.155: xyloglucan-specific endo-processive beta-1,4-glucanase. Hydrolysis of (1->4)-D-glucosidic linkages in xyloglucans so as to successively remove oligosaccharides from the newly-formed chain end after endo-initiation on a polymer molecule
- EC 3.2.1.156: oligosaccharide reducing-end xylanase. Hydrolysis of (1->4)-beta-D-xylose residues from the reducing end of oligosaccharides
- EC 3.2.1.157: iota-carrageenase. Endohydrolysis of 1,4-beta-D-linkages between D-galactose 4-sulfate and 3,6-anhydro-D-galactose-2-sulfate in iota-carrageenans
- EC 3.2.1.158: alpha-agarase. Endohydrolysis of 1,3-alpha-L-galactosidic linkages in agarose, yielding agarotetraose as the major product
- EC 3.2.1.159: alpha-neoagaro-oligosaccharide hydrolase. Hydrolysis of the 1,3-alpha-L-galactosidic linkages of neoagaro-oligosaccharides that are smaller than a hexamer, yielding 3,6-anhydro-L-galactose and D-galactose
- EC 3.2.1.160: Transferred entry: 3.2.1.155 (xyloglucan-specific endo-processive beta-1,4-glucanase)
- EC 3.2.1.161: beta-apiosyl-beta-glucosidase. 7-[beta-D-apiofuranosyl-(1->6)-beta-D-glucopyranosyloxy]isoflavonoid + H2O = a 7-hydroxyisoflavonoid + beta-D-apiofuranosyl-(1->6)-D-glucose
- EC 3.2.1.162: lambda-carrageenase. Endohydrolysis of (1->4)-beta-linkages in the backbone of lambda-carrageenan, resulting in the tetrasaccharide alpha-D-Galp2,6S2-(1->3)-beta-D-Galp2S-(1->4)-alpha-D-Galp2,6S2-(1->3)-D-Galp2S
- EC 3.2.1.163: 1,6-alpha-D-mannosidase. Hydrolysis of the 1,6-linked alpha-D-mannose residues in alpha-D-Manp-(1->6)-D-Manp
- EC 3.2.1.164: galactan endo-1,6-beta-galactosidase. Endohydrolysis of (1->6)-beta-D-galactosidic linkages in arabinogalactan proteins and (1->3):(1->6)-beta-galactans to yield galactose and beta-(1->6)-galactaobiose as the final products
- EC 3.2.1.165: exo-1,4-beta-D-glucosaminidase. Hydrolysis of chitosan or chitosan oligosaccharides to remove successive D-glucosamine residues from the non-reducing termini
- EC 3.2.1.166: heparanase. endohydrolysis of (1->4)-beta-D-glycosidic bonds of heparan sulfate chains in heparan sulfate proteoglycan
- EC 3.2.1.167: baicalin-beta-D-glucuronidase. baicalin + H2O = baicalein + D-glucuronate + H(+)
- EC 3.2.1.168: hesperidin 6-O-alpha-L-rhamnosyl-beta-D-glucosidase. (2S)-hesperidin + H2O = rutinose + (2S)-hesperetin
- EC 3.2.1.169: protein O-GlcNAcase. (1) 3-O-(N-acetyl-beta-D-glucosaminyl)-L-seryl-[protein] + H2O = N-acetyl-D-glucosamine + L-seryl-[protein]. (2) 3-O-(N-acetyl-beta-D-glucosaminyl)-L-threonyl-[protein] + H2O = L-threonyl-[protein] + N-acetyl-D-glucosamine
- EC 3.2.1.170: mannosylglycerate hydrolase. (2R)-2-O-(alpha-D-mannosyl)-glycerate + H2O = (R)-glycerate + D-mannose
- EC 3.2.1.171: rhamnogalacturonan hydrolase. Endohydrolysis of alpha-D-GalA-(1->2)-alpha-L-Rha glycosidic bond in the rhamnogalacturonan I backbone with initial inversion of anomeric configuration releasing oligosaccharides with beta-D-GalA at the reducing end
- EC 3.2.1.172: unsaturated rhamnogalacturonyl hydrolase. 2-O-(4-deoxy-beta-L-threo-hex-4-enopyranuronosyl)-alpha-L-rhamnose + H2O = 5-dehydro-4-deoxy-D-glucuronate + L-rhamnopyranose
- EC 3.2.1.173: rhamnogalacturonan galacturonohydrolase. Exohydrolysis of the alpha-D-GalA-(1->2)-alpha-L-Rha bond in rhamnogalacturonan oligosaccharides with initial inversion of configuration releasing D-galacturonic acid from the non-reducing end of rhamnogalacturonan oligosaccharides
- EC 3.2.1.174: rhamnogalacturonan rhamnohydrolase. Exohydrolysis of the alpha-L-Rha-(1->4)-alpha-D-GalA bond in rhamnogalacturonan oligosaccharides with initial inversion of configuration releasing beta-L-rhamnose from the non-reducing end of rhamnogalacturonan oligosaccharides
- EC 3.2.1.175: beta-D-glucopyranosyl abscisate beta-glucosidase. (+)-abscisic acid D-glucopyranosyl ester + H2O = 2-cis-(+)-abscisate + beta-D-glucose + H(+)
- EC 3.2.1.176: cellulose 1,4-beta-cellobiosidase (reducing end). Hydrolysis of (1->4)-beta-D-glucosidic linkages in cellulose and similar substrates, releasing cellobiose from the reducing ends of the chains
- EC 3.2.1.177: alpha-D-xyloside xylohydrolase. Hydrolysis of terminal, non-reducing alpha-D-xylose residues with release of alpha-D-xylose
- EC 3.2.1.178: beta-porphyranase. Hydrolysis of beta-D-galactopyranose-(1->4)-alpha-L-galactopyranose-6-sulfate linkages in porphyran
- EC 3.2.1.179: gellan tetrasaccharide unsaturated glucuronosyl hydrolase. beta-D-Delta(4)-GlcA-(1->4)-beta-D-Glc-(1->4)-alpha-L-Rha-(1->3)-D-Glc + H2O = beta-D-Glc-(1->4)-alpha-L-Rha-(1->3)-D-Glc + 5-dehydro-4-deoxy-D-glucuronate
- EC 3.2.1.180: unsaturated chondroitin disaccharide hydrolase. beta-D-4-deoxy-Delta(4)-GlcpA-(1->3)-beta-D-GalpNAc6S + H2O = N-acetyl-beta-D-galactosamine 6-sulfate + 5-dehydro-4-deoxy-D-glucuronate
- EC 3.2.1.181: galactan endo-beta-1,3-galactanase. The enzyme specifically hydrolyzes beta-1,3-galactan and beta-1,3-galactooligosaccharides
- EC 3.2.1.182: 4-hydroxy-7-methoxy-3-oxo-3,4-dihydro-2H-1,4-benzoxazin-2-yl glucoside beta-D-glucosidase. (1) DIMBOA beta-D-glucoside + H2O = DIMBOA + D-glucose. (2) DIBOA beta-D-glucoside + H2O = DIBOA + D-glucose
- EC 3.2.1.183: UDP-N-acetylglucosamine 2-epimerase (hydrolyzing). UDP-N-acetyl-alpha-D-glucosamine + H2O = aldehydo-N-acetyl-D-mannosamine + UDP + H(+)
- EC 3.2.1.184: UDP-N,N'-diacetylbacillosamine 2-epimerase (hydrolyzing). UDP-N,N'-diacetylbacillosamine + H2O = 2,4-diacetamido-2,4,6-trideoxy-alpha-D-mannopyranose + UDP + H(+)
- EC 3.2.1.185: non-reducing end beta-L-arabinofuranosidase. beta-L-arabinofuranosyl-(1->2)-beta-L-arabinofuranose + H2O = 2 beta-L-arabinofuranose
- EC 3.2.1.186: protodioscin 26-O-beta-D-glucosidase. protodioscin + H2O = 26-deglucoprotodioscin + D-glucose
- EC 3.2.1.187: (Ara-f)3-Hyp beta-L-arabinobiosidase. 4-O-(beta-L-arabinofuranosyl-(1->2)-beta-L-arabinofuranosyl-(1->2)-beta-L-arabinofuranosyl)-(2S,4S)-4-hydroxyproline + H2O = 4-O-(beta-L-arabinofuranosyl)-(2S,4S)-4-hydroxyproline + beta-L-arabinofuranosyl-(1->2)-beta-L-arabinofuranose
- EC 3.2.1.188: avenacosidase. avenacoside B + H2O = 26-desgluco-avenacoside B + D-glucose
- EC 3.2.1.189: dioscin glycosidase (diosgenin-forming). dioscin + 3 H2O = diosgenin + 2 L-rhamnopyranose + D-glucose
- EC 3.2.1.190: dioscin glycosidase (3-O-beta-D-Glc-diosgenin-forming). dioscin + 2 H2O = diosgenin 3-O-beta-D-glucoside + 2 L-rhamnopyranose
- EC 3.2.1.191: ginsenosidase type III. a protopanaxadiol-type ginsenoside with two glucosyl residues at position 3 + 2 H2O = a protopanaxadiol-type ginsenoside with no glycosidic modification at position 3 + 2 D-glucopyranose
- EC 3.2.1.192: ginsenoside Rb1 beta-glucosidase. (20S)-ginsenoside Rb1 + 2 H2O = (20S)-ginsenoside Rg3 + 2 D-glucose
- EC 3.2.1.193: ginsenosidase type I. (1) a protopanaxadiol-type ginsenoside with two glucosyl residues at position 3 + H2O = a protopanaxadiol-type ginsenoside with one glucosyl residue at position 3 + D-glucopyranose. (2) a protopanaxadiol-type ginsenoside with one glucosyl residue at position 3 + H2O = a protopanaxadiol-type ginsenoside with no glycosidic modifications at position 3 + D-glucopyranose. (3) a protopanaxadiol-type ginsenoside with two glycosyl residues at position 20 + H2O = a protopanaxadiol-type ginsenoside with a single glucosyl residue at position 20 + a monosaccharide
- EC 3.2.1.194: ginsenosidase type IV. a protopanaxatriol-type ginsenoside with two glycosyl residues at position 6 + 2 H2O = a protopanaxatriol-type ginsenoside with no glycosidic modification at position 6 + D-glucopyranose + a monosaccharide
- EC 3.2.1.195: 20-O-multi-glycoside ginsenosidase. a protopanaxadiol-type ginsenoside with two glycosyl residues at position 20 + H2O = a protopanaxadiol-type ginsenoside with a single glucosyl residue at position 20 + a monosaccharide
- EC 3.2.1.196: limit dextrin alpha-1,6-maltotetraose-hydrolase. Hydrolysis of (1->6)-alpha-D-glucosidic linkages to branches with degrees of polymerization of three or four glucose residues in limit dextrin
- EC 3.2.1.197: beta-1,2-mannosidase. beta-D-Manp-(1->2)-beta-D-Manp-(1->2)-D-Manp + H2O = beta-D-mannopyranosyl-(1->2)-D-mannopyranose + alpha-D-mannopyranose
- EC 3.2.1.198: alpha-mannan endo-1,2-alpha-mannanase. Hydrolysis of the terminal alpha-D-mannosyl-(1->3)-alpha-D-mannose disaccharide from alpha-D-mannosyl-(1->3)-alpha-D-mannosyl-(1->2)-alpha-D-mannosyl-(1->2)-alpha-D-mannosyl side chains in fungal cell wall alpha-mannans
- EC 3.2.1.199: sulfoquinovosidase. a 6-sulfo-alpha-D-quinovosyldiacylglycerol + H2O = 6-sulfo-alpha-D-quinovose + a 1,2-diacyl-sn-glycerol
- EC 3.2.1.200: exo-chitinase (non-reducing end). Hydrolysis of N,N'-diacetylchitobiose from the non-reducing end of chitin and chitodextrins
- EC 3.2.1.201: exo-chitinase (reducing end). Hydrolysis of N,N'-diacetylchitobiose from the reducing end of chitin and chitodextrins
- EC 3.2.1.202: endo-chitodextrinase. Hydrolysis of chitodextrins, releasing N,N'-diacetylchitobiose and small amounts of N,N',N''-triacetylchitotriose
- EC 3.2.1.203: carboxymethylcellulase. Endohydrolysis of (1->4)-beta-D-glucosidic linkages in (carboxymethyl)cellulose
- EC 3.2.1.204: 1,3-alpha-isomaltosidase. cyclobis-(1->3)-alpha-D-isomaltosyl + 2 H2O = 2 isomaltose
- EC 3.2.1.205: isomaltose glucohydrolase. isomaltose + H2O = beta-D-glucose + D-glucose
- EC 3.2.1.206: oleuropein beta-glucosidase. oleuropein + H2O = oleuropein aglycone + D-glucose
- EC 3.2.1.207: mannosyl-oligosaccharide alpha-1,3-glucosidase. (1) N(4)-(alpha-D-Glc-(1->3)-alpha-D-Glc-(1->3)-alpha-D-Man-(1->2)-alpha-D-Man-(1->2)-alpha-D-Man-(1->3)-[alpha-D-Man-(1->2)-alpha-D-Man-(1->3)-[alpha-D-Man-(1->2)-alpha-D-Man-(1->6)]-alpha-D-Man-(1->6)]-beta-D-Man-(1->4)-beta-D-GlcNAc-(1->4)-beta-D-GlcNAc)-L-asparaginyl-[protein] + H2O = N(4)-(alpha-D-Glc-(1->3)-alpha-D-Man-(1->2)-alpha-D-Man-(1->2)-alpha-D-Man-(1->3)-[alpha-D-Man-(1->2)-alpha-D-Man-(1->3)-[alpha-D-Man-(1->2)-alpha-D-Man-(1->6)]-alpha-D-Man-(1->6)]-beta-D-Man-(1->4)-beta-D-GlcNAc-(1->4)-beta-D-GlcNAc)-L-asparaginyl-[protein] + beta-D-glucose. (2) N(4)-(alpha-D-Glc-(1->3)-alpha-D-Man-(1->2)-alpha-D-Man-(1->2)-alpha-D-Man-(1->3)-[alpha-D-Man-(1->2)-alpha-D-Man-(1->3)-[alpha-D-Man-(1->2)-alpha-D-Man-(1->6)]-alpha-D-Man-(1->6)]-beta-D-Man-(1->4)-beta-D-GlcNAc-(1->4)-beta-D-GlcNAc)-L-asparaginyl-[protein] + H2O = N(4)-(alpha-D-Man-(1->2)-alpha-D-Man-(1->2)-alpha-D-Man-(1->3)-[alpha-D-Man-(1->2)-alpha-D-Man-(1->3)-[alpha-D-Man-(1->2)-alpha-D-Man-(1->6)]-alpha-D-Man-(1->6)]-beta-D-Man-(1->4)-beta-D-GlcNAc-(1->4)-beta-D-GlcNAc)-L-asparaginyl-[protein] (N-glucan mannose isomer 9A1,2,3B1,2,3) + beta-D-glucose
- EC 3.2.1.208: glucosylglycerate hydrolase. (2R)-2-O-(alpha-D-glucopyranosyl)-glycerate + H2O = (R)-glycerate + D-glucose
- EC 3.2.1.209: endoplasmic reticulum Man9GlcNAc2 1,2-alpha-mannosidase. N(4)-(alpha-D-Man-(1->2)-alpha-D-Man-(1->2)-alpha-D-Man-(1->3)-[alpha-D-Man-(1->2)-alpha-D-Man-(1->3)-[alpha-D-Man-(1->2)-alpha-D-Man-(1->6)]-alpha-D-Man-(1->6)]-beta-D-Man-(1->4)-beta-D-GlcNAc-(1->4)-beta-D-GlcNAc)-L-asparaginyl-[protein] (N-glucan mannose isomer 9A1,2,3B1,2,3) + H2O = N(4)-(alpha-D-Man-(1->2)-alpha-D-Man-(1->2)-alpha-D-Man-(1->3)-[alpha-D-Man-(1->3)-[alpha-D-Man-(1->2)-alpha-D-Man-(1->6)]-alpha-D-Man-(1->6)]-beta-D-Man-(1->4)-beta-D-GlcNAc-(1->4)-beta-D-GlcNAc)-L-asparaginyl-[protein] (N-glucan mannose isomer 8A1,2,3B1,3) + beta-D-mannose
- EC 3.2.1.210: endoplasmic reticulum Man8GlcNAc2 1,2-alpha-mannosidase. N(4)-(alpha-D-Man-(1->2)-alpha-D-Man-(1->2)-alpha-D-Man-(1->3)-[alpha-D-Man-(1->3)-[alpha-D-Man-(1->2)-alpha-D-Man-(1->6)]-alpha-D-Man-(1->6)]-beta-D-Man-(1->4)-beta-D-GlcNAc-(1->4)-beta-D-GlcNAc)-L-asparaginyl-[protein] (N-glucan mannose isomer 8A1,2,3B1,3) + H2O = N(4)-(alpha-D-Man-(1->2)-alpha-D-Man-(1->2)-alpha-D-Man-(1->3)-[alpha-D-Man-(1->3)-[alpha-D-Man-(1->6)]-alpha-D-Man-(1->6)]-beta-D-Man-(1->4)-beta-D-GlcNAc-(1->4)-beta-D-GlcNAc)-L-asparaginyl-[protein] (N-glucan mannose isomer 7A1,2,3B3) + beta-D-mannose
- EC 3.2.1.211: endo-(1->3)-fucoidanase. endohydrolysis of (1->3)-alpha-L-fucoside linkages in fucan
- EC 3.2.1.212: endo-(1->4)-fucoidanase. endohydrolysis of (1->4)-alpha-L-fucoside linkages in fucan
- EC 3.2.1.213: galactan exo-1,6-beta-galactobiohydrolase (non-reducing end). Hydrolysis of (1->6)-beta-D-galactosidic linkages in arabinogalactan proteins and (1->3):(1->6)-beta-galactans to yield (1->6)-beta-galactobiose as the final product
- EC 3.2.1.214: exo beta-1,2-glucooligosaccharide sophorohydrolase (non-reducing end). [(1->2)-beta-D-glucosyl](n) + H2O = [(1->2)-beta-D-glucosyl](n-2) + sophorose
- EC 3.2.1.215: arabinogalactan exo alpha-(1,3)-alpha-D-galactosyl-(1->3)-L-arabinofuranosidase (non-reducing end). Hydrolysis of alpha-D-Galp-(1->3)-L-Araf disaccharides from non-reducing terminals in branches of type II arabinogalactan attached to proteins
- EC 3.2.1.216: kojibiose hydrolase. kojibiose + H2O = beta-D-glucose + D-glucose
- EC 3.2.1.217: exo-acting protein-alpha-N-acetylgalactosaminidase. (1) a 3-O-[N-acetyl-alpha-D-galactosaminyl]-L-seryl-[protein] + H2O = N-acetyl-D-galactosamine + L-seryl-[protein]. (2) a 3-O-[N-acetyl-alpha-D-galactosaminyl]-L-threonyl-[protein] + H2O = N-acetyl-D-galactosamine + L-threonyl-[protein]
- EC 3.2.1.218: alpha-3'-ketoglucosidase. 3-dehydro-alpha-D-glucosyl beta-D-fructofuranoside + H2O = 3-dehydro-D-glucose + D-fructose
- EC 3.2.1.219: palatinase. 6-O-alpha-D-glucopyranosyl-D-fructose + H2O = alpha-D-glucose + D-fructose
- EC 3.2.1.220: ipecoside beta-D-glucosidase. (1) ipecoside + H2O = ipecoside aglycone + D-glucose. (2) deacetylipecoside + H2O = deacetylipecoside aglycone + D-glucose. (3) 6-O-methyldeacetylipecoside + H2O = 6-O-methyldeacetylipecoside aglycone + D-glucose
- EC 3.2.1.221: MMP endo-(1,4)-3-O-methyl-alpha-D-mannosidase. Endohydrolysis of 3-O-methyl-alpha-D-mannosyl-(1->4)-3-O-methyl-D-mannose linkages within (1,4)-3-O-methyl-alpha-D-mannan substrates
- EC 3.2.1.222: funoran endo-beta-hydrolase. Endohydrolysis of beta-(1->4)-linkages between beta-D-galactopyranose-6-sulfate and 3,6-anhydro-alpha-L-galactopyranose units in funoran
- EC 3.2.1.223: arabinogalactan exo alpha-(1,3)-beta-L-arabinopyranosyl-(1->3)-L-arabinofuranosidase (non-reducing end). Hydrolysis of beta-L-Arap-(1->3)-L-Araf disaccharides from non-reducing terminals in branches of type II arabinogalactan attached to proteins
- EC 3.2.1.224: D-arabinan exo beta-(1,2)-arabinofuranosidase (non-reducing end). Hydrolysis of terminal non-reducing beta-D-arabinofuranoside residues in D-arabinans
- EC 3.2.1.225: D-arabinan exo alpha-(1,3)/(1,5)-arabinofuranosidase (non-reducing end). Hydrolysis of terminal non-reducing alpha-D-arabinofuranoside residues in D-arabinans
- EC 3.2.1.226: D-arabinan endo alpha-(1,5)-arabinofuranosidase. Hydrolysis of internal alpha-D-arabinofuranoside bonds in D-arabinans
- EC 3.2.1.227: N-acetyllactosaminidase. beta-D-Gal-(1->4)-beta-D-GlcNAc-(1->3)-beta-D-Gal-(1->4)-D-Glc + H2O = N-acetyllactosamine + lactose
- EC 3.2.1.228: funoran endo-alpha-hydrolase. Endohydrolysis of alpha-(1->3)-linkages between 3,6-anhydro-alpha-L-galactopyranose and beta-D-galactopyranose-6-sulfate units in funoran
- EC 3.2.1.229: chitinosanase. Xm-(1->4)-beta-D-GlcpN-(1->4)-beta-D-GlcpNAc-(1->4)-Xn + H2O = Xm-(1->4)-beta-D-GlcpN-(1->4)-alpha-D-GlcpNAc + Xn
- EC 3.2.1.n1: blood group B branched chain alpha-1,3-galactosidase. Hydrolysis of terminal, non-reducing branched (1->3)-alpha-D-galactosidic residues, producing free D-galactose
- EC 3.2.1.n2: blood group B linear chain alpha-1,3-galactosidase. Hydrolysis of terminal, non-reducing linear (1->3)-alpha-D-galactosidic residues, producing free D-galactose
- EC 3.2.1.n3: Dictyostelium lysozyme A. Hydrolysis of 1,4-beta-linkages between N-acetylmuramic acid and N-acetyl-D-glucosamine residues in a peptidoglycan
